# MED12
Organism: Homo sapiens
Identifier: Q93074
Protein name: Mediator of RNA polymerase II transcription subunit 12

Regulation collected from pathway and interaction resources:
1. CDK8 (Cyclin-dependent kinase 8) acts on MED12 [HINT, HPRD, NetPath, PhosphoPoint; PMID 19047373, 20098423, 23746844, 29568061, 30099503, 32707033, 33961781, 15175163, 17000779]
2. GLI3 (Transcription activator GLI3) activates (majority of sources) or inhibits MED12 [Lit-BM-17, NetPath, SIGNOR, SignaLink3; PMID 17000779, 23331499]
3. Binding partners, no direction known: CDK19 [HINT, SPIKE; PMID 23746844, 26496610, 30099503, 32707033, 33961781, 17145710]; MED1 [HINT, HPRD, NetPath; PMID 20098423, 26496610, 33961781, 15175163, 17000779]; MED10 [HINT, SPIKE; PMID 14576168, 15175163, 17404243, 26496610, 33961781, 35271311, 17145710]; MED12 [HPRD, NetPath; PMID 14638676, 17000779]; MED13 [HINT, HPRD; PMID 26496610, 33961781, 15175163]; MED19 [HINT, SPIKE; PMID 14576168, 15175163, 21729782, 33961781, 35271311, 17145710]; MED23 [HINT, NetPath; PMID 30099503, 33961781, 17000779]; MED26 [HINT, HPRD, SPIKE; PMID 15175163, 21729782, 17145710]; MED29 [HINT, SPIKE; PMID 15175163, 15989967, 26496610, 33961781, 35271311, 17145710]; MED4 [HINT, IntAct; PMID 21293490, 25281560, 26496610, 33961781, 35271311]; MED6 [HINT, NetPath; PMID 26496610, 33961781, 35271311, 17000779]; MED8 [HINT, HPRD; PMID 26496610, 33961781, 12584197]; MED9 [HINT, HPRD, SPIKE; PMID 14638676, 15175163, 26496610, 35271311, 17145710]; SOX9 [HPRD, Lit-BM-17, SPIKE; PMID 12136106]

Intercellular roles and location: intracellular, transmembrane
NetPath pathways: Hedgehog
SignaLink pathways: WNT